Network: Regulation of fibrinolytic system, AAP
KEGG network element N01522, Homo sapiens
Type: Reference

Definition
SERPINF2 -| Plasmin

Steps
1) SERPINF2 inhibits Plasmin.

Metabolites
- Plasmin (C00471)

Genes
- SERPINF2; serpin family F member 2 (GeneID 5345)

Network maps
- Coagulation cascade (nt06514)

Pathways
- Complement and coagulation cascades (hsa04610)

References
- Yaron JR et al. Fibrinolytic Serine Proteases, Therapeutic Serpins and Inflammation: Fire Dancers and Firestorms. Front Cardiovasc Med 8:648947 (2021) doi:10.3389/fcvm.2021.648947
- Bhakuni T et al. Role of heparin and non heparin binding serpins in coagulation and angiogenesis: A complex interplay. Arch Biochem Biophys 604:128-42 (2016) doi:10.1016/j.abb.2016.06.018
